larsen_olsen_kummer_2003c (CellML model, repository ModelEngineering/ExplorerSB)

Publication: PMID 14871603

Component G_a
  values: G_a = 0.01 micromolar
  d(G_a)/dtime = k1 + k2 * G_a - k3 * G_a * PLC / (G_a + K4) - k5 * Ca_cyt * G_a / (G_a + K6)
Component PLC
  values: PLC = 0.01 micromolar
  d(PLC)/dtime = k7 * G_a - k8 * PLC / (PLC + K9)
Component Ca_ER
  values: Ca_ER = 10 micromolar
  d(Ca_ER)/dtime = (-(Ca_ER - Ca_cyt)) * k10 * Ca_cyt * PLC^4 / (PLC^4 + K11^4) + k16 * Ca_cyt / (Ca_cyt + K17)
Component Ca_mit
  values: Ca_mit = 0.001 micromolar
  d(Ca_mit)/dtime = k18 * Ca_cyt^8 / (K19^8 + Ca_cyt^8) - (Ca_mit - Ca_cyt) * k20 * Ca_cyt / (Ca_cyt + K21)
Component Ca_cyt
  values: Ca_cyt = 0.01 micromolar
  d(Ca_cyt)/dtime = (Ca_ER - Ca_cyt) * k10 * Ca_cyt * PLC^4 / (PLC^4 + K11^4) + k12 * PLC + k13 * G_a - k14 * Ca_cyt / (K15 + Ca_cyt) - k16 * Ca_cyt / (K17 + Ca_cyt) - k18 * Ca_cyt^8 / (K19^8 + Ca_cyt^8) + (Ca_mit - Ca_cyt) * k20 * Ca_cyt / (Ca_cyt + K21)
Component Enz
  values: Enz = 0 micromolar, k_act = 5, K_M = 0.62, k_inact = 0.04, p = 4
  d(Enz)/dtime = k_act * Ca_cyt^p / (K_M^p + Ca_cyt^p) - k_inact * Enz
Component Pro
  values: Pro = 0 micromolar, k_enz = 3, k_rem = 3
  d(Pro)/dtime = k_enz * Enz - k_rem * Pro
Component model_parameters
  values: k1 = 0.01, k2 = 1.75, k3 = 0.64, K4 = 0.09, k5 = 4.88, K6 = 1.18, k7 = 2.08, k8 = 32.24, K9 = 29.09, k10 = 0.7, K11 = 3, k12 = 2.8, k13 = 13.4, k14 = 153, K15 = 0.16, k16 = 7, K17 = 0.05, k18 = 79, K19 = 3.5, k20 = 0.81, K21 = 4.5